p53 signaling
Organism: Mus musculus. WikiPathways WP2902.
Classified as: p53 signaling pathway

http://www.kegg.jp/ (mmu04115)

p53 activation is induced by a number of stress signals, including DNA damage, oxidative stress and activated oncogenes. The p53 protein is employed as a transcriptional activator of p53-regulated genes. This results in three major outputs; cell cycle arrest, cellular senescence or apoptosis. Other p53-regulated gene functions communicate with adjacent cells, repair the damaged DNA or set up positive and negative feedback loops that enhance or attenuate the functions of the p53 protein and integrate these stress responses with other signal transduction pathways.

Interactions (the order is not curated; it follows the arrows of the diagram):
1. (mmu-miR-16-5p, mmu-miR-122-5p, mmu-miR-195a-5p, mmu-miR-758-3p, mmu-miR-449a-5p, mmu-let-7b-5p, mmu-miR-15a-5p) inhibits Ccnd1
2. mmu-miR-195a-5p inhibits Cdk6
3. mmu-miR-16-5p inhibits Ccne1
4. (mmu-miR-291a-3p, mmu-miR-291b-3p, mmu-miR-294-3p, mmu-miR-295-3p, mmu-miR-302d-3p) inhibits Cdkn1a
5. Cdkn1a inhibits (Ccnd1, Ccnd2, Ccnd3, Cdk4, Cdk6)
6. Cdkn1a inhibits (Ccne1, Ccne2, Cdk2)
7. (Ccnd1, Ccnd2, Ccnd3, Cdk4, Cdk6) leads to G1 arrest (sustained) (dashed line)
8. G1 arrest (sustained) leads to Cell cycle arrest (dashed line)
9. (Ccne1, Ccne2, Cdk2) leads to G1 arrest (sustained) (dashed line)
10. mmu-miR-103a-3p inhibits (Ccne1, Ccne2, Cdk2)
11. Genotoxic stress leads to DNA damage (dashed line)
12. DNA damage leads to Atm (dashed line)
13. DNA damage leads to Atr (dashed line)
14. Atm leads to Chek2
15. Chek2 leads to Trp53
16. Trp53 leads to Cdkn1a
17. Trp53 leads to Sfn
18. Trp53 leads to Rprm
19. Trp53 leads to (Gadd45a, Gadd45b, Gadd45g)
20. Trp53 leads to Gtse1
21. Trp53 leads to Fas
22. Trp53 leads to Pidd1
23. Trp53 leads to Bax
24. Trp53 leads to Pmaip1
25. Trp53 leads to Mdm2
26. Trp53 leads to Ei24
27. Trp53 leads to (Siah1a, Siah1b)
28. Trp53 leads to Zmat3
29. Trp53 leads to Shisa5
30. Trp53 leads to Perp
31. Trp53 leads to Igfbp3
32. Trp53 leads to Serpine1
33. Trp53 leads to Bai1 (Adgrb1)
34. Trp53 leads to Serpinb5
35. Trp53 leads to Cd82
36. Trp53 leads to Thbs1
37. Trp53 leads to Ddb2
38. Trp53 leads to (Gadd45g, Gadd45b, Gadd45a)
39. Trp53 leads to (Rrm2b, Rrm2)
40. Trp53 leads to (Sesn1, Sesn2, Sesn3)
41. Trp53 leads to Tsc2
42. Trp53 leads to Pten
43. Trp53 leads to Steap3
44. Trp53 leads to Ppm1d
45. Trp53 leads to Trp73
46. Trp53 leads to Rchy1
47. Trp53 leads to Rfwd2 (Cop1)
48. Trp53 leads to (Ccng1, Ccng2)
49. Sfn inhibits (Ccnb1, Ccnb2, Ccnb3, Gm5593 (Ccnb1-ps), Cdk1)
50. (Ccnb1, Ccnb2, Ccnb3, Gm5593 (Ccnb1-ps), Cdk1) leads to G2 arrest (sustained) (dashed line)
51. G2 arrest (sustained) leads to Cell cycle arrest (dashed line)
52. (Gadd45a, Gadd45b, Gadd45g) inhibits (Ccnb1, Ccnb2, Ccnb3, Gm5593 (Ccnb1-ps), Cdk1)
53. Mdm2 inhibits Trp53
54. Mdm2 inhibits Mdm4
55. Mdm4 inhibits Trp53
56. Mdm4 leads to Mdm2
57. (Siah1a, Siah1b) leads to (Cycs, Cyct) (dashed line)
58. (Cycs, Cyct) leads to Casp9
59. Casp9 leads to Casp3
60. Casp3 leads to Apoptosis (dashed line)
61. Igfbp3 inhibits Igf1
62. Igf1 leads to Apoptosis (dashed line)
63. Serpinb5 leads to Inhibition of angiogenesis and metastasis (dashed line)
64. (Sesn1, Sesn2, Sesn3) leads to DNA repair and damage prevention (dashed line)
65. Igfbp3 leads to Inhibition of IGF-1/mTOR pathway (dashed line)
66. Steap3 leads to Exosome mediated secretion (dashed line)
67. Trp73 leads to p53 negative feedback (dashed line)
68. Atr leads to Chek1
69. Atr leads to Trp53
70. Chek1 leads to Trp53
71. (mmu-miR-145a-5p, mmu-miR-124-3p, mmu-miR-503-5p) inhibits Ccnd2
72. (mmu-miR-301b-3p, mmu-miR-19b-3p) inhibits Gadd45a
73. (mmu-miR-362-5p, mmu-miR-30e-5p) inhibits Ccne2
74. mmu-miR-425-5p inhibits Cdk1
75. Casp8 leads to Casp3
76. (mmu-miR-301b-3p, mmu-miR-9-5p, mmu-miR-181a-5p, mmu-miR-297a-5p, mmu-miR-17-5p, mmu-miR-149-5p, mmu-miR-362-5p, mmu-miR-24-3p) inhibits Zmat3
77. Bid leads to (Cycs, Cyct) (dashed line)
78. Cdkn2a inhibits Mdm2
79. mmu-miR-29b-3p inhibits Bbc3
80. Bbc3 leads to Trp53
81. (mmu-miR-425-5p, mmu-miR-223-3p, mmu-miR-7b-5p, mmu-miR-24-3p) inhibits Casp9
82. (mmu-miR-425-5p, mmu-miR-223-3p, mmu-miR-7b-5p, mmu-miR-24-3p) inhibits Apaf1
83. Apaf1 leads to Casp9
84. (mmu-miR-503-5p, mmu-miR-181b-5p) inhibits Casp3
85. mmu-miR-16-5p inhibits Mdm4
86. (mmu-miR-19b-3p, mmu-miR-340-5p, mmu-miR-34b-5p, mmu-miR-15a-5p) inhibits Igfbp3
87. (mmu-miR-15a-5p, mmu-miR-1a-3p, mmu-miR-362-5p) inhibits Igf1
88. mmu-let-7b-5p inhibits Thbs1
89. (mmu-miR-18a-5p, mmu-miR-20a-5p, mmu-miR-216a-5p, mmu-miR-217-5p, mmu-miR-486-5p, mmu-miR-21-5p, mmu-miR-19b-3p, mmu-miR-17-5p, mmu-miR-21a-5p) inhibits Pten
90. mmu-miR-15a-5p inhibits Steap3
91. (mmu-miR-34b-5p, mmu-miR-340-5p, mmu-miR-19b-3p) inhibits Igfbp3
92. mmu-miR-301b-3p inhibits Ppm1d

Genes and proteins (109): Atm, Chek2, Atr, Chek1, Cdkn2a, Mdm2, Mdm4, Trp53, Cdkn1a, Ccnd1, Ccnd2, Ccnd3, Cdk4, Cdk6, Ccne1, Ccne2, Cdk2, Sfn, Rprm, Ccnb1, Ccnb2, Ccnb3, Ccnb1-ps, Cdk1, Gadd45a, Gadd45b, Gadd45g, Gtse1, Fas, Pidd1, Casp8, Bid, Bax, Pmaip1, Bbc3, Ei24, Shisa5, Perp, Zmat3, Siah1a, Siah1b, Cycs, Cyct, Apaf1, Casp9, Casp3, Igfbp3, Igf1, Serpine1, Adgrb1, Cd82, Thbs1, Serpinb5, Ddb2, Rrm2b, Rrm2, Sesn1, Sesn2, Sesn3, Pten, Tsc2, Steap3, Cop1, Rchy1, Ccng1, Ccng2, Ppm1d, Trp73, mmu-miR-425-5p, mmu-miR-29b-3p, mmu-miR-16-5p, mmu-miR-291a-3p, mmu-miR-291b-3p, mmu-miR-294-3p, mmu-miR-295-3p, mmu-miR-302d-3p, mmu-miR-18a-5p, mmu-miR-20a-5p, mmu-miR-503-5p, mmu-miR-181b-5p, mmu-miR-223-3p, mmu-miR-122-5p, mmu-miR-216a-5p, mmu-miR-217-5p, mmu-miR-195a-5p, mmu-miR-103a-3p, mmu-miR-486-5p, mmu-miR-21-5p, mmu-miR-34b-5p, mmu-miR-15a-5p, mmu-miR-1a-3p, mmu-miR-301b-3p, mmu-miR-9-5p, mmu-miR-7b-5p, mmu-miR-24-3p, mmu-miR-19b-3p, mmu-miR-758-3p, mmu-miR-145a-5p, mmu-miR-449a-5p, mmu-let-7b-5p, mmu-miR-362-5p, mmu-miR-17-5p, mmu-miR-181a-5p, mmu-miR-297a-5p, mmu-miR-340-5p, mmu-miR-21a-5p, mmu-miR-149-5p, mmu-miR-124-3p, mmu-miR-30e-5p

Diagram labels: Endpoint; Target genes; Stress signals
References:
- Rieswijk L et al. (2015) Evaluating microRNA profiles reveals discriminative responses following genotoxic or non-genotoxic carcinogen exposure in primary mouse hepatocytes. Mutagenesis. PMID 25976910